14'-apo-beta-Carotenal
KEGG compound C06734

## Properties
Formula: C22H30O
Exact mass: 310.2297
Mol weight: 310.47

## Reactions
8'-apo-beta-Carotenol + Oxygen <=> 14'-apo-beta-Carotenal + 7-Hydroxy-6-methylhepta-3,5-dienal (R08889, EC 1.13.11.67)

## Classification
Lipids > PR  Prenol lipids > PR01 Isoprenoids > PR0107 C40 isoprenoids (tetraterpenes)

## Cross-references
PubChem: 8956
LIPIDMAPS: LMPR01070297
NIKKAJI: J575.850E
